Organism: Burkholderia multivorans (strain ATCC 17616 / 249)

Member: Elongation factor P, gene efp (Bmul_2163), UniProt A9ADD1
  Location: Cytoplasm
  Function: Involved in peptide bond synthesis. Stimulates efficient translation and peptide-bond synthesis on native or reconstituted 70S ribosomes in vitro. Probably functions indirectly by altering the affinity of the ribosome for aminoacyl-tRNA, thus increasing their reactivity as acceptors for peptidyl transferase.
  Evidence for the pathway: by sequence model

Pathway: polypeptide chain elongation (protein biosynthesis) in Burkholderia multivorans (strain ATCC 17616 / 249).
